# Guanine nucleotide-binding protein G(I)/G(S)/G(T) subunit beta-2 (gene GNB2, UniProt P62879, HMDBP08399, locus 7q21.3-q22.1|7q22); also called G protein subunit beta-2, Transducin beta chain 2

Organism: Homo sapiens
Location: Cytoplasm; perinuclear region
General function: Involved in GTPase activity
Specific function: Guanine nucleotide-binding proteins (G proteins) are involved as a modulator or transducer in various transmembrane signaling systems. The beta and gamma chains are required for the GTPase activity, for replacement of GDP by GTP, and for G protein- effector interaction
Domains: WD40 (PF00400)

## Associated metabolites
Guanosine triphosphate; Guanosine diphosphate; Guanosine monophosphate

## References
PMID 15489334, PMID 9799793, PMID 14512443, PMID 19255495, PMID 3108879, PMID 3114742, PMID 16498633